Tetrahydropterin structure, cofactor role, and biosynthesis
FolX and FolM Are Essential for Tetrahydromonapterin Synthesis in Escherichia coli and Pseudomonas aeruginosa . Anne Pribat, et al. J Bacteriol. 2010 Jan;192(2):475-482. PMC2805310, F1

Tetrahydropterin structure, cofactor role, and biosynthesis. (A) The pterin nucleus, its levels of reduction, and the structures of compounds relevant to this study. (B) The requirement for a tetrahydropterin (H4-pterin) cofactor for phenylalanine hydroxylase (PAH) and the cofactor regeneration cycle involving pterin-4a-carbinolamine dehydratase (PCD) and quinonoid dihydropterin (q-H2-pterin) reductase (q-DHPR; EC 1.5.1.34). (C) The established steps in tetrahydrobiopterin (H4-BPt) biosynthesis and possible routes for tetrahydromonapterin (H4-MPt) biosynthesis in relation to the folate pathway. H4-BPt is formed by the sequential action of 6-pyruvoyltetrahydropterin (P-H4-Pt) synthase (PTPS-II) and sepiapterin reductase (SR). H4-MPt could originate via the FolX-catalyzed epimerization of dihydroneopterin triphosphate (H2-NPt-P3) to dihydromonapterin triphosphate (H2-MPt-P3), followed by dephosphorylation to dihydromonapterin (H2-MPt) and reduction by a dihydropterin reductase (EC 1.5.1.33), putatively FolM. H4-MPt also could come from the FolB-mediated epimerization of dihydroneopterin (H2-NPt) followed by reduction. FolB also mediates the side chain cleavage of H2-NPt or H2-MPt to give 6-hydroxymethyldihydropterin (H2-HMPt); the H2-MPt cleavage is omitted for simplicity. Other abbreviations: P-ase, phosphatase; H2-HMPt-P2, 6-hydroxymethyldihydropterin diphosphate; pABA, p-aminobenzoate; H2-pteroate, dihydropteroate; H2-folate, dihydrofolate; H4-folate, tetrahydrofolate.
